methylenetetrahydromethanopterin dehydrogenase
Rhea reaction RHEA:16721

Enzyme classification: EC 1.5.98.1, methylenetetrahydromethanopterin dehydrogenase
Equation: 5,10-methylenetetrahydromethanopterin + oxidized coenzyme F420-(gamma-L-Glu)(n) + 2 H(+) = 5,10-methenyl-5,6,7,8-tetrahydromethanopterin + reduced coenzyme F420-(gamma-L-Glu)(n)
Left side:
- 5,10-methylenetetrahydromethanopterin [5,10-methylenetetrahydromethanopterin(3−)]: CHEBI:57818; formula C31H42N6O16P, charge -3; SMILES C[C@@H]1Nc2nc(N)[nH]c(=O)c2N2CN(c3ccc(C[C@H](O)[C@H](O)[C@H](O)CO[C@H]4O[C@H](COP(=O)([O-])O[C@@H](CCC(=O)[O-])C(=O)[O-])[C@@H](O)[C@H]4O)cc3)[C@H](C)[C@@H]12
- oxidized coenzyme F420-(gamma-L-Glu)(n): POLYMER:12939; formula C19H19N3O12P(C5H6NO3)n, charge (-3)(-1)n; polymer of CHEBI:133980
- 2 x H(+) [hydron]: CHEBI:15378; formula H, charge 1; SMILES [H+]
Right side:
- 5,10-methenyl-5,6,7,8-tetrahydromethanopterin [5,10-(methanylylidene)tetrahydromethanopterin(2−)]: CHEBI:58337; formula C31H41N6O16P, charge -2; SMILES C[C@@H]1Nc2nc(N)[nH]c(=O)c2[N+]2=CN(c3ccc(C[C@H](O)[C@H](O)[C@H](O)CO[C@H]4O[C@H](COP(=O)([O-])O[C@@H](CCC(=O)[O-])C(=O)[O-])[C@@H](O)[C@H]4O)cc3)[C@H](C)[C@@H]12
- reduced coenzyme F420-(gamma-L-Glu)(n): POLYMER:14378; formula C19H22N3O12P(C5H6NO3)n, charge (-2)(-1)n; polymer of CHEBI:139511
Status: approved, chemically balanced.
Gene Ontology function: GO:0030268 methylenetetrahydromethanopterin dehydrogenase activity
Cross-references: MetaCyc 1.5.99.9-RXN; KEGG R04456

Enzymes curated in Swiss-Prot (19 proteins, 19 organisms):
- Methanothermobacter marburgensis (strain ATCC BAA-927 / DSM 2133 / JCM 14651 / NBRC 100331 / OCM 82 / Marburg) (Methanobacterium thermoautotrophicum): mtd, F420-dependent methylenetetrahydromethanopterin dehydrogenase (P55300; physiological direction left-to-right; experimental; PMID:1765081, PMID:7852356)
- Archaeoglobus fulgidus (strain ATCC 49558 / DSM 4304 / JCM 9628 / NBRC 100126 / VC-16): mtd, F420-dependent methylenetetrahydromethanopterin dehydrogenase (O29544)
- Methanobrevibacter smithii (strain ATCC 35061 / DSM 861 / OCM 144 / PS): mtd, F420-dependent methylenetetrahydromethanopterin dehydrogenase (A5UMI1; by sequence model)
- Methanocaldococcus jannaschii (strain ATCC 43067 / DSM 2661 / JAL-1 / JCM 10045 / NBRC 100440) (Methanococcus jannaschii): mtd, F420-dependent methylenetetrahydromethanopterin dehydrogenase (Q58441)
- Methanococcus aeolicus (strain ATCC BAA-1280 / DSM 17508 / OCM 812 / Nankai-3): mtd, F420-dependent methylenetetrahydromethanopterin dehydrogenase (A6UWS1; by sequence model)
- Methanococcus maripaludis (strain C5 / ATCC BAA-1333): mtd, F420-dependent methylenetetrahydromethanopterin dehydrogenase (A4FZG7; by sequence model)
- Methanococcus maripaludis (strain C7 / ATCC BAA-1331): mtd, F420-dependent methylenetetrahydromethanopterin dehydrogenase (A6VJ05; by sequence model)
- Methanococcus maripaludis (strain DSM 14266 / JCM 13030 / NBRC 101832 / S2 / LL): mtd, F420-dependent methylenetetrahydromethanopterin dehydrogenase (Q6M099; by sequence model)
- Methanococcus vannielii (strain ATCC 35089 / DSM 1224 / JCM 13029 / OCM 148 / SB): mtd, F420-dependent methylenetetrahydromethanopterin dehydrogenase (A6URY5; by sequence model)
- Methanocorpusculum labreanum (strain ATCC 43576 / DSM 4855 / Z): mtd, F420-dependent methylenetetrahydromethanopterin dehydrogenase (A2SPK1; by sequence model)
- Methanoculleus marisnigri (strain ATCC 35101 / DSM 1498 / JR1): mtd, F420-dependent methylenetetrahydromethanopterin dehydrogenase (A3CSZ5; by sequence model)
- Methanopyrus kandleri (strain AV19 / DSM 6324 / JCM 9639 / NBRC 100938): mtd, F420-dependent methylenetetrahydromethanopterin dehydrogenase (P94951)
- Methanoregula boonei (strain DSM 21154 / JCM 14090 / 6A8): mtd, F420-dependent methylenetetrahydromethanopterin dehydrogenase (A7I5N7; by sequence model)
- Methanosarcina acetivorans (strain ATCC 35395 / DSM 2834 / JCM 12185 / C2A): mtd, F420-dependent methylenetetrahydromethanopterin dehydrogenase (Q8THT2)
- Methanosarcina mazei (strain ATCC BAA-159 / DSM 3647 / Goe1 / Go1 / JCM 11833 / OCM 88) (Methanosarcina frisia): mtd, F420-dependent methylenetetrahydromethanopterin dehydrogenase (Q8PXV8)
- Methanosphaera stadtmanae (strain ATCC 43021 / DSM 3091 / JCM 11832 / MCB-3): mtd, F420-dependent methylenetetrahydromethanopterin dehydrogenase (Q2NHQ2; by sequence model)
- Methanosphaerula palustris (strain ATCC BAA-1556 / DSM 19958 / E1-9c): mtd, F420-dependent methylenetetrahydromethanopterin dehydrogenase (B8GJQ7; by sequence model)
- Methanospirillum hungatei JF-1 (strain ATCC 27890 / DSM 864 / NBRC 100397 / JF-1): mtd, F420-dependent methylenetetrahydromethanopterin dehydrogenase (Q2FU89; by sequence model)
- Methanothermobacter thermautotrophicus (strain ATCC 29096 / DSM 1053 / JCM 10044 / NBRC 100330 / Delta H) (Methanobacterium thermoautotrophicum): mtd, F420-dependent methylenetetrahydromethanopterin dehydrogenase (Q50501)

Literature: PMID:1911853, PMID:4084309
